SBML model, repository KevinJChen/cellcollective: T Cell Receptor Signaling (part 3 of 3)

Publication: PMID 17722974

Cellular decisions are determined by complex molecular interaction networks. Large-scale signaling networks are currently being reconstructed, but the kinetic parameters and quantitative data that would allow for dynamic modeling are still scarce. Therefore, computational studies based upon the structure of these networks are of great interest. Here, a methodology relying on a logical formalism is applied to the functional analysis of the complex signaling network governing the activation of T cells via the T cell receptor, the CD4/CD8 co-receptors, and the accessory signaling receptor CD28. Our large-scale Boolean model, which comprises 94 nodes and 123 interactions and is based upon well-established qualitative knowledge from primary T cells, reveals important structural features (e.g., feedback loops and network-wide dependencies) and recapitulates the global behavior of this network for an array of published data on T cell activation in wild-type and knock-out conditions. More importantly, the model predicted unexpected signaling events after antibody-mediated perturbation of CD28 and after genetic knockout of the kinase Fyn that were subsequently experimentally validated. Finally, we show that the logical model reveals key elements and potential failure modes in network functioning and provides candidates for missing links. In summary, our large-scale logical model for T cell activation proved to be a promising in silico tool, and it inspires immunologists to ask new questions. We think that it holds valuable potential in foreseeing the effects of drugs and network modifications.

- card11a: level 1 if S_66 = 1 and S_11 = 1 and S_61 = 1; otherwise 0
   inputs: malt1 (activates), bcl10 (activates), card11 (activates)
   The binding of malt1 to card11 and bcl10 forms the active card11 complex [1].
- tcrp: level 1 if S_67 = 1 and (S_13 = 1 or S_98 = 1); otherwise 0
   inputs: lckp1 (activates), tcrb (activates), fyn (activates)
   Fyn and tcrb or lckp1 and tcrb activate tcrp [1].
- rac1p2: level 1 if S_34 = 1 and S_83 = 1; otherwise 0
   inputs: rac1r (activates), vav3 (activates)
   Vav3 and rac1r activate rac1p2 [1].
- shp1: level 1 if S_13 = 1 and not (S_16 = 1); otherwise 0
   inputs: lckp1 (activates), erk (inhibits)
   lckp1 and not erk activates shp1 [1,2,3].
- gab2: level 1 if S_24 = 1 and S_60 = 1 and S_63 = 1 or S_58 = 1 and S_60 = 1 and S_63 = 1; otherwise 0
   inputs: gads (activates), grb2 (activates), lat (activates), zap70 (activates)
   zap70 activates gab2 upon binding to lat and grb2 or gads [1,2,3].
- abl: level 1 if S_13 = 1 or S_98 = 1; otherwise 0
   inputs: lckp1 (activates), fyn (activates)
   fyn or lckp1 activate abl [1].
- pdk1: level 1 if S_89 = 1; otherwise 0
   inputs: pip3 (activates)
   pip3 is required for pdk1 activation[1,2].
- bcl10: level 1 if S_32 = 1; otherwise 0
   inputs: unknown_input2 (activates)
   Regulation of bcl10 is not clear, thus we set an external input to it. Default value is 1. [1].
- mek: level 1 if S_100 = 1; otherwise 0
   inputs: raf (activates)
   Raf activates mek [1].
- lckp1: level 1 if S_1 = 1 and S_53 = 1 and S_94 = 1 and not (S_30 = 1) and not (S_7 = 1); otherwise 0
   inputs: lckr (activates), cd4 (activates), cd45 (activates), csk (inhibits), shp1 (inhibits)
   lckp1 is activated when cd45, cd4, and lckr are all active and shp1 and csk are inactive [1,2].
- mlk3: level 1 if S_69 = 1 or S_97 = 1; otherwise 0
   inputs: rac1p1 (activates), hpk1 (activates)
   hpk1 or rac1p1 activate mlk3 [1].
- p21c: level 1 if not (S_77 = 1); otherwise 0
   inputs: pkb (inhibits)
   pkb inhibits p21c [1, 2, 3].
- erk: level 1 if S_12 = 1; otherwise 0
   inputs: mek (activates)
   mek activates erk [1].
- camk2: level 1 if S_81 = 1; otherwise 0
   inputs: cam (activates)
   cam (calmodulin) activates calmodulin-dependent kinase II (camk2) [1,2].
- xx: level 1 if S_33 = 1; otherwise 0
   inputs: cd28 (activates)
   x is activated by cdc28 [1].
- vav1: level 1 if S_63 = 1 and S_52 = 1 or S_18 = 1; otherwise 0
   inputs: xx (activates), sh3bp2 (activates), zap70 (activates)
   Vav1 can be activated by active ZAP70 and sh3bp2 or active kinase x [1].
- p70s: level 1 if S_10 = 1; otherwise 0
   inputs: pdk1 (activates)
   pdk1 activates p70s [1].
- ikkg: level 1 if S_3 = 1 and S_87 = 1; otherwise 0
   inputs: card11a (activates), pkcth (activates)
   card11a and pkcth activate ikg [1, 2, 3, 4, 5].
- gadd45: level 1 if S_2 = 1; otherwise 0
   inputs: unknown_input (activates)
   Regulation of gadd45 is not clear, thus we set an external input to it. Default value is 1. [1].
- ras: level 1 if S_62 = 1 and S_84 = 1 and not (S_80 = 1); otherwise 0
   inputs: gap (inhibits), sos (activates), rasgrp (activates)
   sos and rasgrp and NOT gap activates ras [1].
- gads: level 1 if S_60 = 1; otherwise 0
   inputs: lat (activates)
   lat activates gads [1].
- gsk3: level 1 if not (S_77 = 1); otherwise 0
   inputs: pkb (inhibits)
   pkb inhibits p27k [1,2,3].
- ip3: level 1 if S_76 = 1; otherwise 0
   inputs: plcga (activates)
   Plcga activates ip3 [1].
- nfat: level 1 if S_79 = 1; otherwise 0
   inputs: calcin (activates)
   calcineurin dephosphorylates nfat leading to nuclear translocation and activation of nfat [1,2, 3, 4].
- Dummy: level 1 if S_51 = 1 and S_42 = 1 and S_54 = 1 and S_19 = 1 and S_63 = 1 and not (S_82 = 1); otherwise 0
   inputs: slp76 (activates), itk (activates), vav1 (activates), ccblp2 (inhibits), zap70 (activates), plcgb (activates)
- calpr1: level 1 if S_32 = 1; otherwise 0
   inputs: unknown_input2 (activates)
   Regulation of calpr1 is not clear, thus we set an external input to it. Default value is 0. [1].
- csk: level 1 if S_96 = 1; otherwise 0
   inputs: pag (activates)
   pag activates csk [1].
- ap1: level 1 if S_44 = 1 and S_99 = 1; otherwise 0
   inputs: fos (activates), jun (activates)
   Jun and fos activate ap1 [1].
- cd28: level 1 if S_39 = 1; otherwise 0
   inputs: cd28_input (activates)
   Ligand_antibody is a positive regulator of CD28 [1].
- rac1r: level 1 if S_2 = 1; otherwise 0
   inputs: unknown_input (activates)
   Input to the system (presence of rac1 in the cell). Default value is 1. [1].
- fkhr: level 1 if not (S_77 = 1); otherwise 0
   inputs: pkb (inhibits)
   pkb inhibits fkhr [1,2].
- ca: level 1 if S_26 = 1; otherwise 0
   inputs: ip3 (activates)
   ip3 activates calcium [1].
- p38: level 1 if S_63 = 1 and not (S_22 = 1); otherwise 0
   inputs: gadd45 (inhibits), zap70 (activates)
   gadd45 inhibits the zap70 mediated activation of p38[24].
- nfkb: level 1 if not (S_40 = 1); otherwise 0
   inputs: ikb (inhibits)
   ikb inhibits nfkb [1,2].
- ikb: level 1 if not (S_78 = 1); otherwise 0
   inputs: ikkab (inhibits)
   ikkab inhibits ikb [1,2,3].
- jnk: level 1 if S_45 = 1 or S_85 = 1; otherwise 0
   inputs: mekk1 (activates), mkk4 (activates)
   Mekk1 and mkk4 each activate jnk [1].
- slp76: level 1 if S_63 = 1 and S_24 = 1 and not (S_8 = 1); otherwise 0
   inputs: gads (activates), gab2 (inhibits), zap70 (activates)
   zap70 and gads are required for activation of slp76, while gab2 deactivates slp76 and is dominant over both positive regulators [1,2,3,4,5].
- ccblp1: level 1 if S_50 = 1 and S_63 = 1; otherwise 0
   inputs: ccblr (activates), zap70 (activates)
   ccbl binds to activated (and thus phosphorylated) zap70, leading to the ubiquination and subsequent degradation of zap70 and tcr[31]. This is one out of 2 mechanisms ccbl is involved in, and we call it ccblp1 (pool 1, see legend). Since ccbl mediated degradation has to be slower than the early events, t
- fos: level 1 if S_16 = 1; otherwise 0
   inputs: erk (activates)
   erk activates fos [1].
- mekk1: level 1 if S_6 = 1 or S_56 = 1 or S_97 = 1; otherwise 0
   inputs: rac1p2 (activates), cdc42 (activates), hpk1 (activates)
   Cdc42, Hpk1 and rac1p2 each activate mekk1 [1].
- pten: level 1 if S_32 = 1; otherwise 0
   inputs: unknown_input2 (activates)
   Regulation of pten is not clear, thus we set an external input. Default value is 0. [1].
- rlk: level 1 if S_13 = 1; otherwise 0
   inputs: lckp1 (activates)
   lckp1 activates rlk [1].
- bclxl: level 1 if not (S_93 = 1); otherwise 0
   inputs: bad (inhibits)
   bad inhibits bclxl[1, 2, 3].
- pi3k: level 1 if S_18 = 1 and not (S_73 = 1) or S_95 = 1 and not (S_73 = 1); otherwise 0
   inputs: xx (activates), cblb (inhibits), lckp2 (activates)
   cblb and lckp2 are activators of pi3k and x is a negative regulator dominant over both cblb and lckp2 [1].
- ccblr: level 1 if S_2 = 1; otherwise 0
   inputs: unknown_input (activates)
   Input to the system (presence of ccbl in the cell). Default value is 1. [1]
- plcgb: level 1 if S_60 = 1; otherwise 0
   inputs: lat (activates)
   plcgb is activated by lat [1].
- sh3bp2: level 1 if S_63 = 1 and S_60 = 1; otherwise 0
   inputs: lat (activates), zap70 (activates)
   sh3bp2 is activated by lat and zap70 [1,2].
- lckr: level 1 if S_4 = 1; otherwise 0
   inputs: lckr_input (activates)
   Input to the system (presence of Lck in the cell). Default value is 1. [1].
- itk: level 1 if S_89 = 1 and S_42 = 1 and S_63 = 1; otherwise 0
   inputs: slp76 (activates), pip3 (activates), zap70 (activates)
   Itk is activated by pip3 when slp76 and zap70 are also active [1].
- cdc42: level 1 if S_32 = 1; otherwise 0
   inputs: unknown_input2 (activates)
   Regulation of cdc42 is not clear, thus we set an external input to it. Default value is 0. [1].
- shp2: level 1 if S_8 = 1; otherwise 0
   inputs: gab2 (activates)
   Gab2 activates shp2 [1].
- grb2: level 1 if S_60 = 1; otherwise 0
   inputs: lat (activates)
   grb2 activates grb2 [1,2,3].
- dgk: level 1 if S_67 = 1; otherwise 0
   inputs: tcrb (activates)
   dgks get activated after tcr activation [1].
- lat: level 1 if S_63 = 1; otherwise 0
   inputs: zap70 (activates)
   ZAP70 activates lat [1].
- card11: level 1 if S_2 = 1; otherwise 0
   inputs: unknown_input (activates)
   Regulation of card11 is not clear, thus we set an external input to it. Default value is 1. [1].
- sos: level 1 if S_58 = 1; otherwise 0
   inputs: grb2 (activates)
   grb2 activates sos [1].
- zap70: level 1 if S_5 = 1 and S_9 = 1 and not (S_43 = 1); otherwise 0
   inputs: ccblp1 (inhibits), tcrp (activates), abl (activates)
   Abl and tcrp activate zap70, while ccblp1 deactivates zap70 and is dominant over the positive regulators [1,2].
- bcat: level 1 if not (S_25 = 1); otherwise 0
   inputs: gsk3 (inhibits)
   Gsk3 inhibits bcat [1,2].
- camk4: level 1 if S_81 = 1; otherwise 0
   inputs: cam (activates)
   camk2 activation is dependent on calmodulin (cam) activation [1,2].
- malt1: level 1 if S_2 = 1; otherwise 0
   inputs: unknown_input (activates)
   Regulation of malt1 is not clear, thus we set an external input to it. Default value is 1. [1]
- tcrb: level 1 if S_72 = 1 and not (S_43 = 1); otherwise 0
   inputs: ccblp1 (inhibits), tcrlig (activates)
   Tcrlig activates tcr. Ccblp1 deactivates tcrb and is dominant over tcrlig [1,2].
- dag: level 1 if S_76 = 1 and not (S_59 = 1); otherwise 0
   inputs: plcga (activates), dgk (inhibits)
   Plga and not dgk active dag [1,2,3].
- rac1p1: level 1 if S_34 = 1 and S_19 = 1; otherwise 0
   inputs: rac1r (activates), vav1 (activates)
   Rac1r and vav1 activate rac1p1 [1].
- ship1: level 1 if S_32 = 1; otherwise 0
   inputs: unknown_input2 (activates)
   Regulation of ship1 is not clear, thus we set an external input. Default value is 0. [1].
- sre: level 1 if S_6 = 1 or S_56 = 1; otherwise 0
   inputs: rac1p2 (activates), cdc42 (activates)
   Cdc42 or rac1p2 activate sre [1].
- tcrlig: level 1 if S_55 = 1; otherwise 0
   inputs: tcrlig_input (activates)
   Ligand_antibody is a positive regulator of tcrlig [1].
- cblb: level 1 if not (S_33 = 1); otherwise 0
   inputs: cd28 (inhibits)
   Cblb is deactivated by cd28 [1,2].
- rsk: level 1 if S_16 = 1; otherwise 0
   inputs: erk (activates)
   erk activates rsk via phosphorylation[1, 2].
- plcga: level 1 if S_51 = 1 and S_42 = 1 and S_54 = 1 and S_19 = 1 and S_63 = 1 and not (S_82 = 1); otherwise 0
   inputs: slp76 (activates), itk (activates), vav1 (activates), zap70 (activates), ccblp2 (inhibits), plcgb (activates)
   Plcga can be activates by itk and plgb and slp76 and vav1 and zap 70, OR plgb and rlk and slp76 and vav1 and zap 70. Plcga has on dominant negative regulator: ccblp2 [1].
- pkb: level 1 if S_10 = 1; otherwise 0
   inputs: pdk1 (activates)
   pdk1 activates pkb [1].
- ikkab: level 1 if S_21 = 1 and S_17 = 1; otherwise 0
   inputs: camk2 (activates), ikkg (activates)
   ikkg and camk2 activate ikkab [1,2,3,4].
- calcin: level 1 if S_81 = 1 and not (S_88 = 1 or S_29 = 1 or S_86 = 1); otherwise 0
   inputs: akap79 (inhibits), cabin1 (inhibits), calpr1 (inhibits), cam (activates)
   cam binds to and activates calcineurin (calcin), while cabin1, calpr1, akap79 inhibit calcin; negative regulators are dominant over cam [1, 2, 3, 4].
- gap: level 1 if S_75 = 1; otherwise 0
   inputs: unknown_input3 (activates)
   GTP activating proteins (gaps) are important regulators of ras activation but their own regulation is not clear[2]; they are included in the model with an external input. [1].
- cam: level 1 if S_36 = 1; otherwise 0
   inputs: ca (activates)
   Calcium binds to calmodulin and activates calmodulin [1,2].
- ccblp2: level 1 if S_50 = 1 and S_98 = 1; otherwise 0
   inputs: ccblr (activates), fyn (activates)
   Upon Fyn phosphorylation, ccbl can inhibit plcg[30]. This is one out of 2 mechanisms ccbl is involved in, and we call it ccblp2 (pool 2, see legend). Since ccbl mediated inhibition is slower than the early events, t=2.
- vav3: level 1 if S_52 = 1; otherwise 0
   inputs: sh3bp2 (activates)
   sh3bp2 activates vav3 [1].
- rasgrp: level 1 if S_68 = 1; otherwise 0
   inputs: dag (activates)
   dag activates rasgrp [1].
- mkk4: level 1 if S_14 = 1 or S_45 = 1; otherwise 0
   inputs: mlk3 (activates), mekk1 (activates)
   Mekk1 or mlk3 activate mkk4 [1].
- akap79: level 1 if S_32 = 1; otherwise 0
   inputs: unknown_input2 (activates)
   Regulation of akap79 is not clear, thus we set an external input to it. Default value is 0. [1].
- pkcth: level 1 if S_68 = 1 and S_10 = 1 and S_19 = 1; otherwise 0
   inputs: pdk1 (activates), dag (activates), vav1 (activates)
   Activation of pkcth requires binding to dag, phosphorylation by pdk1, and vav1 [1].
- cabin1: level 1 if not (S_65 = 1); otherwise 0
   inputs: camk4 (inhibits)
   camk4 deactivates cabin1 [1,2].
- pip3: level 1 if S_49 = 1 and not (S_46 = 1 or S_70 = 1); otherwise 0
   inputs: pten (inhibits), pi3k (activates), ship1 (inhibits)
   pi3k leads to the production of pip3, while ship1 and pten inhibit this process[1].
- cyc1: level 1 if not (S_25 = 1); otherwise 0
   inputs: gsk3 (inhibits)
   Gsk3 inhibits cyc1 [1,2].
- cre: level 1 if S_101 = 1; otherwise 0
   inputs: creb (activates)
   Creb activates cre [1].
- p27k: level 1 if not (S_77 = 1); otherwise 0
   inputs: pkb (inhibits)
   pkb inhibits p27k [1, 2, 3].
- bad: level 1 if not (S_77 = 1); otherwise 0
   inputs: pkb (inhibits)
   pkb inhibits bad [1,2].
- lckp2: level 1 if S_53 = 1 and S_67 = 1; otherwise 0
   inputs: lckr (activates), tcrb (activates)
   The second pool of lck is activated by tcrb and lckr [1].
- pag: level 1 if S_98 = 1 and not (S_67 = 1); otherwise 0
   inputs: tcrb (inhibits), fyn (activates)
   Pag is activated by fyn and deactivated by tcrb [1]. Tcrb is dominant over fyn activation [1].
- hpk1: level 1 if S_60 = 1; otherwise 0
   inputs: lat (activates)
   lat activates hpk1 [1].
- fyn: level 1 if S_13 = 1 and S_1 = 1 or S_67 = 1 and S_53 = 1; otherwise 0
   inputs: lckr (activates), cd45 (activates), lckp1 (activates), tcrb (activates)
   lckp1 activates fyn when cd45 is active or tcrb activates fyn when lckr is active [1].
- jun: level 1 if S_41 = 1; otherwise 0
   inputs: jnk (activates)
   jnk activates jun[1,2].
- raf: level 1 if S_23 = 1; otherwise 0
   inputs: ras (activates)
- creb: level 1 if S_74 = 1; otherwise 0
   inputs: rsk (activates)
   rsk activates creb [1].